Pathway figure: N-Acylethanolamine Metabolism Interacts with Abscisic Acid Signaling in Arabidopsis thaliana Seedlings
Paper: N-Acylethanolamine Metabolism Interacts with Abscisic Acid Signaling in Arabidopsis thaliana Seedlings. Neal D. Teaster, et al. Plant Cell. 2007 Aug;19(8):2454-2469. PMC2002614, F9
Candidate Homo sapiens genes, from OCR of the figure and alias matching: ABI2, ABI1, ABI3, RAB18

Caption: Diagram Showing the Hypothetical Action of Elevated Levels of NAE on Seedling Growth and Its Relationship to ABA Action.NAE arrests seedling growth via a pathway dependent upon ABI1, ABI2, ABI3, and ABI5, and this is associated with upregulation of ABA-responsive genes, such as At HVA22b, CRA1, RAB18, EXGT-A4, ATEM1, and LEAM17. This suppression of seedling growth is reminiscent of the ABA-induced secondary dormancy program discovered by Chua and coworkers (), which is operable in young seedlings. We propose that NAE12:0 intersects the ABA signaling pathway downstream from ABA and that ABI3 expression is key to the suppression of growth induced by NAE metabolism. Independent of ABA signaling, NAE12:0 can influence gene expression in seeds and seedlings and suppress seedling growth. Ectopic overexpression of FAAH can reverse the growth suppression by NAE, but the interaction with ABA signaling in FAAH overexpressors is complex since FAAH overexpressors are hypersensitive to ABA. By contrast, the situation with abi mutants is more straightforward because they exhibited partial tolerance to NAE12:0 in addition to their ABA-tolerant phenotypes.
